Pathway: L-threonine degradation via oxydo-reductase pathway
Organism: Colwellia psychrerythraea (strain 34H / ATCC BAA-681) (Vibrio psychroerythus)

Class: Amino-acid degradation

Sub-pathway: glycine from L-threonine
Step 1 of 2: L-threonine 3-dehydrogenase, gene tdh (CPS_0121), UniProt Q48AM4, EC 1.1.1.103
  L-threonine + NAD(+) = (2S)-2-amino-3-oxobutanoate + NADH + H(+) [RHEA:13161]
  Cofactors: Zn(2+)
  Location: Cytoplasm
  Evidence for the pathway: by sequence model
